MNXR161762: Phospholipid: diacylglycerol acyltransferase (14:0/14:0/16:1(9Z))

Reaction: 1-22:6(4Z,7Z,10Z,13Z,16Z,19Z)-2-lysophosphatidylcholine + Triacylglycerol (14:0/14:0/16:1(9Z)) = Phosphatidylcholine(22:6(4Z,7Z,10Z,13Z,16Z,19Z)/16:1(9Z)) + 1,2 ditetradecanoylglycerol
Not balanced or not checked.
Compounds:
- 1-22:6(4Z,7Z,10Z,13Z,16Z,19Z)-2-lysophosphatidylcholine (MNXM1091655; biggM:1agpc226)
- Triacylglycerol (14:0/14:0/16:1(9Z)) (MNXM1094158; biggM:tag1401401619Z)
- Phosphatidylcholine(22:6(4Z,7Z,10Z,13Z,16Z,19Z)/16:1(9Z)) (MNXM1093811; biggM:pc226n31619Z)
- 1,2 ditetradecanoylglycerol (MNXM2902; chebi:83320), C31H60O5, charge 0, SMILES CCCCCCCCCCCCCC(=O)OCC(CO)OC(=O)CCCCCCCCCCCCC

The same reaction in each source database:
- BiGG PLDAGAT_MYRS_MYRS_HDE_PC_7_c (Phospholipid: diacylglycerol acyltransferase (14:0/14:0/16:1(9Z))): 1-22:6(4Z,7Z,10Z,13Z,16Z,19Z)-2-lysophosphatidylcholine + Triacylglycerol (14:0/14:0/16:1(9Z)) = 1,2-Diacyl-sn-glycerol (ditetradecanoyl, n-C14:0) + Phosphatidylcholine(22:6(4Z,7Z,10Z,13Z,16Z,19Z)/16:1(9Z))
